nitrate reductase [NAD(P)H]
Rhea reaction RHEA:19061

Enzyme classification: EC 1.7.1.2, nitrate reductase [NAD(P)H]; EC 1.7.1.3, nitrate reductase (NADPH)
Equation: nitrite + NADP(+) + H2O = nitrate + NADPH + H(+)
Left side:
- nitrite: CHEBI:16301; formula NO2, charge -1; SMILES O=N[O-]
- NADP(+) [NADP(3−)]: CHEBI:58349; formula C21H25N7O17P3, charge -3; SMILES NC(=O)c1ccc[n+]([C@@H]2O[C@H](COP(=O)([O-])OP(=O)([O-])OC[C@H]3O[C@@H](n4cnc5c(N)ncnc54)[C@H](OP(=O)([O-])[O-])[C@@H]3O)[C@@H](O)[C@H]2O)c1
- H2O [water]: CHEBI:15377; formula H2O, charge 0; SMILES O
Right side:
- nitrate: CHEBI:17632; formula NO3, charge -1; SMILES O=[N+]([O-])[O-]
- NADPH [NADPH(4−)]: CHEBI:57783; formula C21H26N7O17P3, charge -4; SMILES NC(=O)C1=CN([C@@H]2O[C@H](COP(=O)([O-])OP(=O)([O-])OC[C@H]3O[C@@H](n4cnc5c(N)ncnc54)[C@H](OP(=O)([O-])[O-])[C@@H]3O)[C@@H](O)[C@H]2O)C=CC1
- H(+) [hydron]: CHEBI:15378; formula H, charge 1; SMILES [H+]
Reaction SMILES (left to right): O=N[O-].NC(=O)C1=CC=C[N+]([C@@H]2O[C@H](COP(=O)([O-])OP(=O)([O-])OC[C@H]3O[C@@H](N4C=NC5=C4N=CN=C5N)[C@H](OP(=O)([O-])[O-])[C@@H]3O)[C@@H](O)[C@H]2O)=C1.[H]O[H]>>O=[N+]([O-])[O-].NC(=O)C1=CN([C@@H]2O[C@H](COP(=O)([O-])OP(=O)([O-])OC[C@H]3O[C@@H](N4C=NC5=C4N=CN=C5N)[C@H](OP(=O)([O-])[O-])[C@@H]3O)[C@@H](O)[C@H]2O)C=CC1.[H+]
Status: approved, chemically balanced.
Gene Ontology function: GO:0050464 nitrate reductase (NADPH) activity
Cross-references: MetaCyc NITRATE-REDUCTASE-NADPH-RXN; MetaCyc NITRATE-REDUCTASE-NADPORNOPH-RXN; KEGG R00796
Specific form of: nitrite + A + H2O = nitrate + AH2 (RHEA:21068)

Enzymes curated in Swiss-Prot (12 proteins, 12 organisms):
- Aspergillus nidulans (strain FGSC A4 / ATCC 38163 / CBS 112.46 / NRRL 194 / M139) (Emericella nidulans): niaD, Nitrate reductase [NADPH] (P22945)
- Aspergillus niger: niaD, Nitrate reductase [NADPH] (P36858)
- Beauveria bassiana (White muscardine disease fungus) (Tritirachium shiotae): NIA, Nitrate reductase [NADPH] (P43100)
- Betula pendula (European white birch) (Betula verrucosa): NIA1, Nitrate reductase [NAD(P)H] (P27783)
- Fusarium oxysporum (Fusarium vascular wilt): NIA, Nitrate reductase [NADPH] (P39863)
- Hordeum vulgare (Barley): NAR-7, Nitrate reductase [NAD(P)H] (P27968)
- Leptosphaeria maculans (Blackleg fungus) (Phoma lingam): NIAD, Nitrate reductase [NADPH] (P36842)
- Mycosarcoma maydis (Corn smut fungus) (Ustilago maydis): NAR1, Nitrate reductase [NADPH] (Q05531)
- Neurospora crassa (strain ATCC 24698 / 74-OR23-1A / CBS 708.71 / DSM 1257 / FGSC 987): nit-3, Nitrate reductase [NADPH] (P08619)
- Phytophthora infestans (Potato late blight agent) (Botrytis infestans): NIAA, Nitrate reductase [NADPH] (P39864)
- Pichia angusta (Yeast) (Hansenula polymorpha): YNR1, Nitrate reductase [NADPH] (P49050)
- Zea mays (Maize): NAR, Nitrate reductase [NAD(P)H] (P39871)

Literature: PMID:8534676, PMID:11289301, PMID:15772287
